Curated chemical-gene interactions, Comparative Toxicogenomics Database
Organism: organism not stated

The compound results in decreased activity of protein:
- FLT4 (PMID 11683876)

Compound: MAE 87 (MeSH C488510)
